Regulator: 18-hydroxycorticosterone
Type: small molecule
Organism: Homo sapiens
Identifier: CHEBI:16485

Targets:
18-hydroxycorticosterone (small molecule) up-regulates the quantity of aldosterone (small molecule) as its precursor. PMID 33117906